Regulon: TyrR1 regulon
Organism: Alteromonas macleodii 'Deep ecotype'
Source: RegPrecise 3
Regulator type: Transcription factor
Regulation mode: activator (repressor)
Size: 4 genes in 3 operons
Method: comparative genomics reconstruction; positions are relative to the first gene's start codon
Biological process: Aromatic amino acid metabolism
Effector: Tyrosine; Phenylalanine
Regulator family: TyrR
Regulator locus tag: MADE_02829
Regulog: TyrR1 - Alteromonadales

Regulated operons:
Operon aroF-tyrA
  Site: TTGTACAACAAAGTTTACAT at -92 (score 5.1)
  aroF (MADE_01711): 2-keto-3-deoxy-D-arabino-heptulosonate-7-phosphate synthase (EC 2.5.1.54)
  tyrA (MADE_01712): Chorismate mutase I (EC 5.4.99.5) / Cyclohexadienyl dehydrogenase (EC 1.3.1.12)(EC 1.3.1.43)
Operon tyrR1
  Site: CTGTACATATATGTTTACAA at -37 (score 5.4)
  tyrR1 (MADE_02829): Transcriptional regulator of aromatic amino acid biosynthesis and degradation, TyrR family
Operon phhA
  Site: ATGTAAAATTTATGTTACAG at -102 (score 5.2)
  phhA (MADE_02830): Phenylalanine-4-hydroxylase (EC 1.14.16.1)
